Organism: Homo sapiens

Regulation collected from pathway and interaction resources:
1. AR (Androgen receptor) regulates transcription of [this gene product] [HTRIdb; PMID 20610535]
2. Transcription factors without a cited paper, each regulates transcription of [this gene product]: E2F1 [PAZAR, RegNetwork, TRED, DoRothEA confidence A]

Intercellular roles and location: intracellular

Target: CSRNP3
Identifier: Q8WYN3
Protein name: Cysteine/serine-rich nuclear protein 3